MNXR205937: reaction in the MetaNetX namespace

Reaction: Phosphatidylcholine (MNXM1564056) + cholesterol (MNXM726122) = cholesterol ester (MNXM1564118) + 1-heptadecanoyl-sn-glycero-3-phosphocholine (MNXM60745)
Not balanced or not checked.
Compounds:
- Phosphatidylcholine (MNXM1564056; vmhM:pchol_hs), C10H18NO8P*2, charge 0, SMILES [*]C(=O)OCC(COP(=O)([O-])OCC[N+](C)(C)C)OC([*])=O
- cholesterol (MNXM726122; chebi:16113), C27H46O, charge 0, SMILES CC(C)CCC[C@@H](C)[C@H]1CC[C@H]2[C@@H]3CC=C4C[C@@H](O)CC[C@]4(C)[C@H]3CC[C@]12C
- cholesterol ester (MNXM1564118; vmhM:xolest2_hs), C28H45O2*, charge 0, SMILES [*]C(=O)O[C@H]1CC[C@@]2(C)C(=CC[C@H]3[C@@H]4CC[C@H]([C@H](C)CCCC(C)C)[C@@]4(C)CC[C@@H]32)C1
- 1-heptadecanoyl-sn-glycero-3-phosphocholine (MNXM60745; chebi:74340), C25H52NO7P, charge 0, SMILES CCCCCCCCCCCCCCCCC(=O)OC[C@@H](O)COP(=O)([O-])OCC[N+](C)(C)C

The same reaction in each source database:
- VMH LCAT7e: cholesterol + Phosphatidylcholine => cholesterol ester + 1-Heptadecanoylglycerophosphocholine
